thalianol synthase
KEGG ortholog K15821
Symbol: THAS1
EC: 5.4.99.31

Reactions catalysed:
* (S)-2,3-Epoxysqualene <=> Thalianol (R09709)

Pathways:
* Sesquiterpenoid and triterpenoid biosynthesis (map00909)
* Biosynthesis of secondary metabolites (map01110)

Functional classification:
* Enzymes > 5. Isomerases > 5.4  Intramolecular transferases > 5.4.99  Transferring other groups > 5.4.99.31  thalianol synthase

Genes in model organisms:
* Arabidopsis thaliana (thale cress): THAS1

Cross-references:
* GO: 0051746

References:
* Fazio GC et al. Genome mining to identify new plant triterpenoids. J Am Chem Soc 126:5678-9 (2004) doi:10.1021/ja0318784
